Organism: Homo sapiens
Source: PhosphoSitePlus regulatory sites

Modified sites with a known effect (3):
- Y1311 phosphorylation: DSKVDLIyQNTTAMT | function: molecular association, regulation; enzymatic activity, induced | process: cell motility, induced | protein binding: Src (induced) | PMID 22898603
- T1318 phosphorylation: YQNTTAMtIYENLAP | function: molecular association, regulation; phosphorylation; enzymatic activity, induced | protein binding: Src (induced) | note: primes phosphorylation at Y1320, induces Src activity | PMID 24583284
- Y1320 phosphorylation: NTTAMTIyENLAPVT | function: molecular association, regulation; enzymatic activity, induced | process: cell motility, induced | protein binding: Src (induced) | PMID 22898603

Protein: PTPRJ (protein tyrosine phosphatase receptor type J)
Protein type: EC 3.1.3.48; Membrane protein, integral; Motility/polarity/chemotaxis; PHOSPHATASE; Receptor protein phosphatase, tyrosine
UniProt: Q12913
